Source: MetaCyc pathway diagram

Processes:
1. esculetin + UDP-α-D-glucose => H+ + UDP + cichoriin
   catalysed by: UDPG:o-dihydroxycoumarin 7-O-glucosyltransferase; esculetin 7-O-glucosyltransferase (needs or is activated by 2-mercaptoethanol) (inhibited by Co2+, Cu2+, Zn2+)
2. H2O + cichoriin => esculetin + D-glucopyranose
   catalysed by: cichorrin transglucosylase (β-glucosidase activity) (inhibited by D-glucono-1,5-lactone, Hg2+)

Pathway name: cichoriin interconversion

Identifier: PWY-7057
